# Lactadherin (gene MFGE8, UniProt Q08431, HMDBP11590, locus 15q25); also called Breast epithelial antigen BA46, HMFG, Lactadherin short form, MFG-E8, MFGM, Medin, Milk fat globule-EGF factor 8, SED1

Organism: Homo sapiens
Type: enzyme
Location: Peripheral membrane protein; Secreted; Membrane
General function: Involved in cell adhesion
Specific function: Medin is the main constituent of aortic medial amyloid
Domains: F5_F8_type_C (PF00754), EGF (PF00008)

## Associated metabolites
PS(16:0/16:0); PS(18:0/18:1(9Z)); PS(18:0/20:0); PS(18:0/20:4(8Z,11Z,14Z,17Z)); PS(18:0/22:5(7Z,10Z,13Z,16Z,19Z)); PS(18:0/22:6(4Z,7Z,10Z,13Z,16Z,19Z)); PS(14:0/14:0); PS(14:0/14:1(9Z)); PS(14:0/16:0); PS(14:0/16:1(9Z)); PS(14:0/18:0); PS(14:0/18:1(9Z)); PS(14:0/18:2(9Z,12Z)); PS(14:0/18:3(9Z,12Z,15Z)); PS(14:0/20:3(8Z,11Z,14Z)); PS(14:0/20:4(5Z,8Z,11Z,14Z)); PS(14:0/22:6(4Z,7Z,10Z,13Z,16Z,19Z)); PS(14:1(9Z)/14:0); PS(14:1(9Z)/14:1(9Z)); PS(14:1(9Z)/16:0); PS(14:1(9Z)/16:1(9Z)); PS(14:1(9Z)/18:0); PS(14:1(9Z)/18:1(9Z)); PS(14:1(9Z)/18:2(9Z,12Z)); PS(14:1(9Z)/18:3(9Z,12Z,15Z)); PS(14:1(9Z)/20:3(8Z,11Z,14Z)); PS(14:1(9Z)/20:4(5Z,8Z,11Z,14Z)); PS(14:1(9Z)/22:6(4Z,7Z,10Z,13Z,16Z,19Z)); PS(16:0/14:0); PS(16:0/14:1(9Z)); PS(16:0/16:1(9Z)); PS(16:0/18:0); PS(16:0/18:1(9Z)); PS(16:0/18:2(9Z,12Z)); PS(16:0/18:3(9Z,12Z,15Z)); PS(16:0/20:3(8Z,11Z,14Z)); PS(16:0/20:4(5Z,8Z,11Z,14Z)); PS(16:0/22:6(4Z,7Z,10Z,13Z,16Z,19Z)); PS(16:1(9Z)/14:0); PS(16:1(9Z)/14:1(9Z)); PS(16:1(9Z)/16:0); PS(16:1(9Z)/16:1(9Z)); PS(16:1(9Z)/18:0); PS(16:1(9Z)/18:1(9Z)); PS(16:1(9Z)/18:2(9Z,12Z)); PS(16:1(9Z)/18:3(9Z,12Z,15Z)); PS(16:1(9Z)/20:3(8Z,11Z,14Z)); PS(16:1(9Z)/20:4(5Z,8Z,11Z,14Z)); PS(16:1(9Z)/22:6(4Z,7Z,10Z,13Z,16Z,19Z)); PS(18:0/14:0); PS(18:0/14:1(9Z)); PS(18:0/16:0); PS(18:0/16:1(9Z)); PS(18:0/18:0); PS(18:0/18:2(9Z,12Z)); PS(18:0/18:3(9Z,12Z,15Z)); PS(18:0/20:3(8Z,11Z,14Z)); PS(18:0/20:4(5Z,8Z,11Z,14Z)); PS(18:1(9Z)/14:0); PS(18:1(9Z)/14:1(9Z)); PS(18:1(9Z)/16:0); PS(18:1(9Z)/16:1(9Z)); PS(18:1(9Z)/18:0); PS(18:1(9Z)/18:1(9Z)); PS(18:1(9Z)/18:2(9Z,12Z)); PS(18:1(9Z)/18:3(9Z,12Z,15Z)); PS(18:1(9Z)/20:3(8Z,11Z,14Z)); PS(18:1(9Z)/20:4(5Z,8Z,11Z,14Z)); PS(18:1(9Z)/22:6(4Z,7Z,10Z,13Z,16Z,19Z)); PS(18:2(9Z,12Z)/14:0); PS(18:2(9Z,12Z)/14:1(9Z)); PS(18:2(9Z,12Z)/16:0); PS(18:2(9Z,12Z)/16:1(9Z)); PS(18:2(9Z,12Z)/18:0); PS(18:2(9Z,12Z)/18:1(9Z)); PS(18:2(9Z,12Z)/18:2(9Z,12Z)); PS(18:2(9Z,12Z)/18:3(9Z,12Z,15Z)); PS(18:2(9Z,12Z)/20:3(8Z,11Z,14Z)); PS(18:2(9Z,12Z)/20:4(5Z,8Z,11Z,14Z)); PS(18:2(9Z,12Z)/22:6(4Z,7Z,10Z,13Z,16Z,19Z)); PS(18:3(9Z,12Z,15Z)/14:0); PS(18:3(9Z,12Z,15Z)/14:1(9Z)); PS(18:3(9Z,12Z,15Z)/16:0); PS(18:3(9Z,12Z,15Z)/16:1(9Z)); PS(18:3(9Z,12Z,15Z)/18:0); PS(18:3(9Z,12Z,15Z)/18:1(9Z)); PS(18:3(9Z,12Z,15Z)/18:2(9Z,12Z)); PS(18:3(9Z,12Z,15Z)/18:3(9Z,12Z,15Z)); PS(18:3(9Z,12Z,15Z)/20:3(8Z,11Z,14Z)); PS(18:3(9Z,12Z,15Z)/20:4(5Z,8Z,11Z,14Z)); PS(18:3(9Z,12Z,15Z)/22:6(4Z,7Z,10Z,13Z,16Z,19Z)); PS(20:3(8Z,11Z,14Z)/14:0); PS(20:3(8Z,11Z,14Z)/14:1(9Z)); PS(20:3(8Z,11Z,14Z)/16:0); PS(20:3(8Z,11Z,14Z)/16:1(9Z)); PS(20:3(8Z,11Z,14Z)/18:0); PS(20:3(8Z,11Z,14Z)/18:1(9Z)); PS(20:3(8Z,11Z,14Z)/18:2(9Z,12Z)); PS(20:3(8Z,11Z,14Z)/18:3(9Z,12Z,15Z)); PS(20:3(8Z,11Z,14Z)/20:3(8Z,11Z,14Z)); PS(20:3(8Z,11Z,14Z)/20:4(5Z,8Z,11Z,14Z)); PS(20:3(8Z,11Z,14Z)/22:6(4Z,7Z,10Z,13Z,16Z,19Z)); PS(20:4(5Z,8Z,11Z,14Z)/14:0); PS(20:4(5Z,8Z,11Z,14Z)/14:1(9Z)); PS(20:4(5Z,8Z,11Z,14Z)/16:0); PS(20:4(5Z,8Z,11Z,14Z)/16:1(9Z)); PS(20:4(5Z,8Z,11Z,14Z)/18:0); PS(20:4(5Z,8Z,11Z,14Z)/18:1(9Z)); PS(20:4(5Z,8Z,11Z,14Z)/18:2(9Z,12Z)); PS(20:4(5Z,8Z,11Z,14Z)/18:3(9Z,12Z,15Z)); PS(20:4(5Z,8Z,11Z,14Z)/20:3(8Z,11Z,14Z)); PS(20:4(5Z,8Z,11Z,14Z)/20:4(5Z,8Z,11Z,14Z)); PS(20:4(5Z,8Z,11Z,14Z)/22:6(4Z,7Z,10Z,13Z,16Z,19Z)); PS(22:6(4Z,7Z,10Z,13Z,16Z,19Z)/14:0); PS(22:6(4Z,7Z,10Z,13Z,16Z,19Z)/14:1(9Z)); PS(22:6(4Z,7Z,10Z,13Z,16Z,19Z)/16:0); PS(22:6(4Z,7Z,10Z,13Z,16Z,19Z)/16:1(9Z)); PS(22:6(4Z,7Z,10Z,13Z,16Z,19Z)/18:0); PS(22:6(4Z,7Z,10Z,13Z,16Z,19Z)/18:1(9Z)); PS(22:6(4Z,7Z,10Z,13Z,16Z,19Z)/18:2(9Z,12Z)); PS(22:6(4Z,7Z,10Z,13Z,16Z,19Z)/18:3(9Z,12Z,15Z)); PS(22:6(4Z,7Z,10Z,13Z,16Z,19Z)/20:3(8Z,11Z,14Z)); PS(22:6(4Z,7Z,10Z,13Z,16Z,19Z)/20:4(5Z,8Z,11Z,14Z)); PS(22:6(4Z,7Z,10Z,13Z,16Z,19Z)/22:6(4Z,7Z,10Z,13Z,16Z,19Z))

## Gene Ontology
Process: cell adhesion; cellular process

## References
PMID 14702039, PMID 17974005, PMID 18780401, PMID 8639264, PMID 1909932, PMID 9535276, PMID 10411933, PMID 9260929, PMID 19204935